Regulon: HrcA regulon
Species: Methylobacillus flagellatus KT
Database: RegPrecise 3
Biological process: Heat shock response
Effector: Heat shock
Regulator family: HrcA
Regulator locus tag: Mfla_0773
Regulog: HrcA - Various betaproteobacteria
Regulator type: Transcription factor
Regulation mode: repressor
Size: 3 genes in 2 operons
Method: comparative genomics reconstruction; positions are relative to the first gene's start codon

Regulated operons:
- rpoH. Site: CTAGCACACTCAAACAGTGAGTGCTAG at -55 (score 6.3). Genes: rpoH (Mfla_0702): Heat shock response RNA polymerase sigma factor RpoH (Sigma 32).
- groS-groL. Site: TTAGCACTCGATAGGGTTGAGTGCTAA at -97 (score 7.3). Genes: groS (Mfla_0365): Heat shock protein 60 family co-chaperone GroES; groL (Mfla_0364): Heat shock protein 60 family chaperone GroEL.
